Receptor: dpr9
Organism: Drosophila melanogaster

Ligands in cell-cell communication lists:
1. DIP-beta: listed by FlyPhoneDB2; other; high rank; annotation
2. DIP-epsilon: listed by FlyPhoneDB2; other; high rank; annotation
3. DIP-lambda: listed by FlyPhoneDB2; other; high rank; annotation